cypermethrin
Tribolium castaneum, Comparative Toxicogenomics Database, MeSH C017160

Cypermethrin results in increased expression of mRNA:
- CYP4G7 (PMID 25607733)
